Ortholog: protein S100-A3
KEGG ortholog K23760
Symbol: S100A3, S100E

[Pathways]
Cornified envelope formation (map04382)

[Functional classification]
KEGG Orthology (KO) > Brite Hierarchies > Protein families: signaling and cellular processes > Domain-containing proteins not elsewhere classified
Domain-containing proteins not elsewhere classified > EF-hand domain-containing proteins > S100 proteins

[Genes in model organisms]
Homo sapiens (human): S100A3
Mus musculus (house mouse): S100a3
Rattus norvegicus (rat): S100a3

[Cross-references]
TC: 8.A.81.1

[References]
Engelkamp D et al. Six S100 genes are clustered on human chromosome 1q21: identification of two genes coding for the two previously unreported calcium-binding proteins S100D and S100E. Proc Natl Acad Sci U S A 90:6547-51 (1993) PMID:8341667
